# MGC157163 protein (gene MGC157163, UniProt A7MBK4, BMDBP01720)

Organism: Bos taurus
Type: enzyme
General function: Cell cycle control, cell division, chromosome partitioning

## Associated metabolites
trans-Aconitic acid; Zinc